Organism: Helicobacter pylori (strain Shi470)

Sub-pathway: CMP-3-deoxy-D-manno-octulosonate from 3-deoxy-D-manno-octulosonate and CTP
Step 1 of 1: 3-deoxy-manno-octulosonate cytidylyltransferase, gene kdsB (HPSH_01195), UniProt B2US61, EC 2.7.7.38
  3-deoxy-alpha-D-manno-oct-2-ulosonate + CTP = CMP-3-deoxy-beta-D-manno-octulosonate + diphosphate [RHEA:23448]
  Location: Cytoplasm
  Evidence for the pathway: by sequence model

Pathway: CMP-3-deoxy-D-manno-octulosonate biosynthesis (nucleotide-sugar biosynthesis) in Helicobacter pylori (strain Shi470).
